TNKS (tankyrase, TRF1-interacting ankyrin-related ADP-ribose polymerase)
Signalling relations curated in SPIKE. Organism: Homo sapiens.

- Interacts with: SH3BP5 (Y2H) [PMID 17043677, 17145710]; FNBP1 (Y2H) [PMID 14596906, 17145710]; DISC1 (Y2H) [PMID 17043677, 17145710]